phosphoramidon
Fundulus heteroclitus, Comparative Toxicogenomics Database, MeSH C008890

Effects on cell and tissue processes:
- phosphoramidon inhibits the reaction [[sodium arsenite results in increased excretion] which results in increased transport of Texas red], in Kidney Tubules, Proximal (PMID 36201872)
